AKG transport in Acinetobacter baumannii AYE
Subsystem of Curated model of A. baumannii AYE (BioModels MODEL2406250007), a genome-scale metabolic model of Acinetobacter baumannii AYE. It holds 1 reaction and 1 gene.

- 2-Oxoglutarate [extracellular space] + H+ [extracellular space] → 2-Oxoglutarate [cytosol] + H+ [cytosol]. 2 oxoglutarate reversible transport via symport, encoded by ABAYE_RS04615.